Hoxd4: innate immunity interactions
Curated in InnateDB. Organism: Mus musculus.

- Hoxd4 physically interacts with Crebbp (physical interaction). pull down, PMID 11585930